D-alanine biosynthesis in Acidithiobacillus ferrooxidans (strain ATCC 53993 / BNL-5-31) (Leptospirillum ferrooxidans (ATCC 53993))

Class: Amino-acid biosynthesis

Sub-pathway: D-alanine from L-alanine
Step 1 of 1: Alanine racemase, gene alr (Lferr_2441), UniProt B5EP95, EC 5.1.1.1
  L-alanine = D-alanine [RHEA:20249]
  Cofactors: pyridoxal 5'-phosphate
  Evidence for the pathway: by sequence model
